Pathway figure: Multifactorial pathway leading to gastric carcinoma
Paper: Helicobacter pylori and Gastric Cancer: Factors That Modulate Disease Risk. Lydia E. Wroblewski, et al. Clin Microbiol Rev. 2010 Oct;23(4):713-739. PMC2952980, F1
Possible Homo sapiens genes, matched automatically to the figure's text: IL1B, SIM1, TLR4

Caption: Multifactorial pathway leading to gastric carcinoma. Many host, bacterial, and environmental factors act in combination to contribute to the precancerous cascade leading to development of gastric cancer.
